Activation of anaphase-promoting complex by p53 induces a state of dormancy in cancer cells against chemotherapeutic stress
Activation of anaphase-promoting complex by p53 induces a state of dormancy in cancer cells against chemotherapeutic stress. Yafei Dai, et al. Oncotarget. 2016 May 3;7(18):25478-25492. PMC5041919, Figure 6

A depiction of the signaling transduction pathway in EMT-MET process stimulated by 5-FU.
